Structure of the metabolic model of the Beta-ketoadipate (ortho-cleavage) pathway in P
Dynamics of benzoate metabolism in Pseudomonas putida KT2440. Suresh Sudarsan, et al. Metab Eng Commun. 2016 Dec;3:97-110. PMC5779716, F1

Structure of the metabolic model of the β-ketoadipate (ortho-cleavage) pathway in P. putida KT2440. Metabolites: BEN, benzoate; DIOL, benzoate 1,2 cis-diol; CAT, catechol; MUC, cis,cis-muconate; ML, muconolactone; KAEL, β-ketoadipate enol-lactone; and KA, β-ketoadipate. Enzymes: BZT, benzoate permease; BDO, benzoate 1,2-dioxygenase; DIOLDH, benzoate cis-diol dehydrogenase; DIOLT, benzoate cis-diol transport; CDO, catechol 1,2-dioxygenase; CT, catechol transport; MISO, muconate and muconolactone isomerase (lumped); MUCT, cis,cis-muconate transport; LH, β-ketoadipate enol lactone hydrolase; KAT, β-ketoadipate transport; and KACOAT, β-ketoadipate succinyl-CoA transferase. The superscripts ‘ex’ and ‘in’ denote the extracellular and intracellular localizations, respectively, of the metabolites. The enzymes framed in red lines are sensitive to additional regulation phenomena (predictions from the thermodynamic analysis and manifested in the kinetic equations in ).
